A compound

Properties:
- Formula: C20H26N2O8S
- Exact mass: 454.1410
- Mol weight: 454.50

Name of this compound: Sirodesmin H
KEGG compound C10617

Cross-references:
- CAS: 64542-78-5
- PubChem: 12800
- KNApSAcK: C00002362
- NIKKAJI: J1.032.050J
